Mammarenavirus RING finger protein Z
KEGG ortholog K25302
Symbol: Z

Pathways:
  Viral genome structure (map03230)
  Virion - Lassa virus and SFTS virus (map03273)

Functional classification:
  KEGG Orthology (KO) > Brite Hierarchies > Viral protein families > Viral proteins
  Viral proteins > -ssRNA viruses > Mammarenavirus

References:
  Djavani M et al. Completion of the Lassa fever virus sequence and identification of a RING finger open reading frame at the L RNA 5' End. Virology 235:414-8 (1997) PMID:9281522
